Insulin-like growth factor 1 signaling pathway
Metformin Impairs Linsitinib Anti-Tumor Effect on Ovarian Cancer Cell Lines. Diana Luísa Almeida-Nunes, et al. Int J Mol Sci. 2024 Nov;25(22). PMC11594113, F1

The insulin-like growth factor 1 signaling pathway. Insulin-like growth factor 1 (IGF-1) activates both phosphatidylinositol 3-kinase/Akt and Ras/mitogen-activated protein kinase pathways, resulting in cell proliferation, increased protein synthesis, and cell growth. Phosphatidylinositol 3-kinase/Akt activates nuclear factor-κB and MDM2 for cell survival and inhibits apoptosis through inhibition of BAD and FKHR. Akt—Ak strain transforming; BAD—BCL2-associated agonist of cell death; Erk—extracellular-signal-regulated kinase; FKHR—Forkhead transcription factor FOXO1; IGF-I—insulin-like growth factor 1; IGF-IR—insulin-like growth factor 1 receptor; IGFBP—insulin-like growth factor binding protein; IRSs—insulin receptor substrate proteins; MDM2—mouse double minute 2; MEK—mitogen-activated protein kinase; mTOR—mammalian target of rapamycin; NFκB—nuclear factor immunoglobulin κ chain enhancer-B cell; P—phosphate; PI3K—phosphatidylinositol 3-kinase; PIP2—phosphatidylinositol 3, 4 phosphates; PIP3—phosphatidylinositol 3, 4, 5 phosphates; Raf—rapidly accelerated fibrosarcoma; Ras—rat sarcoma; SHC—Src homology/collagen. Figure created in BioRender.com

Automatic matches of the figure's words to Homo sapiens gene names (unchecked): MTOR, MDM2, BAD
